Linoleic acid metabolism
Source: KEGG, through Pathway Commons. Organism: Saccharomyces cerevisiae.
Linked maps: Arachidonic acid metabolism
Genes (0): 
Small molecules (2): 13(S)-HODE; 13-oxo-9Z,11E-ODE
Pathway Commons derived these pairs by rule from the database's reactions. Any PMIDs belong to those reactions, and may not test the pair.

Network:
13(S)-HODE is used to produce 13-oxo-9Z,11E-ODE.